MNXR177459: RXN-9308.c

Reaction: H(+) + 4,4'-diaponeurosporenoate + NDP-glucoses = Glycosyl-4,4'-diaponeurosporenoate + Nucleoside-Diphosphates
Mass and charge balanced.
Compounds:
- H(+) (MNXM1; mnx:PROTON), H, charge 1, SMILES [H+]
- 4,4'-diaponeurosporenoate (MNXM3175; chebi:79064), C30H39O2, charge -1, SMILES CC(C)=CCC/C(C)=C/C=C/C(C)=C/C=C/C=C(C)/C=C/C=C(C)/C=C/C=C(\C)C(=O)[O-]
- NDP-glucoses (MNXM588050; seedM:cpd27653), C11H18O14P2*2, charge -2, SMILES [*][C@@H]1[C@H](O)[C@@H](COP(=O)([O-])OP(=O)([O-])O[C@@H]2O[C@H](CO)[C@@H](O)[C@H](O)[C@H]2O)O[C@H]1[*]
- Glycosyl-4,4'-diaponeurosporenoate (MNXM3282; chebi:80353), C36H50O7, charge 0, SMILES CC(C)=CCC/C(C)=C/C=C/C(C)=C/C=C/C=C(C)/C=C/C=C(C)/C=C/C=C(\C)C(=O)O[C@@H]1O[C@H](CO)[C@@H](O)[C@H](O)[C@H]1O
- Nucleoside-Diphosphates (MNXM588202; seedM:cpd27685), C5H8O9P2*2, charge -2, SMILES [*][C@@H]1[C@H](O)[C@@H](COP(=O)([O-])OP(=O)([O-])O)O[C@H]1[*]
EC numbers: 2.4.1.M33

The same reaction in each source database:
- ModelSEED rxn25491 (RXN-9308.c): H+ + 4,4'-Diaponeurosporenic acid + NDP-glucoses = Glycosyl-4,4'-diaponeurosporenoate + Nucleoside-Diphosphates
